# ECF sigma factor, VreI (vreI, PA0675)

Organism: Pseudomonas aeruginosa PAO1
Location: Cytoplasmic
General function: regulation of transcription, DNA-templated, DNA-templated transcription, initiation, pathogenesis
Specific function: sequence-specific DNA binding transcription factor activity, DNA binding, sigma factor activity